Ortholog: microRNA 20
KEGG ortholog K17006
Symbol: MIR20

Pathways
MicroRNAs in cancer (map05206)

Functional classification
KEGG Orthology (KO) > Brite Hierarchies > Protein families: signaling and cellular processes > Exosome
KEGG Orthology (KO) > Brite Hierarchies > RNA family > Non-coding RNAs
Exosome > Exosomal RNA > Exosomal RNA of breast milk
Exosome > Exosomal RNA > Exosomal RNA of other cancer cells
Non-coding RNAs > Other eukaryotic RNA > Micro RNA

Genes in model organisms
Homo sapiens (human): MIR20A, MIR20B
Mus musculus (house mouse): Mir20a, Mir20b
Rattus norvegicus (rat): Mir20b, Mir20a
Danio rerio (zebrafish): mir20b, dre-mir-20a

References
Olive V et al. mir-17-92: a polycistronic oncomir with pleiotropic functions. Immunol Rev 253:158-66 (2013) doi:10.1111/imr.12054
Landais S et al. Oncogenic potential of the miR-106-363 cluster and its implication in human T-cell leukemia. Cancer Res 67:5699-707 (2007) doi:10.1158/0008-5472.CAN-06-4478
